Drug metabolism in Homo sapiens (part 6 of 7)
Subsystem of Recon3D flux-consistent model, a genome-scale metabolic model of Homo sapiens, version 3.01. It holds 573 reactions and 55 genes.

- Losartan-M1 [cytosol] ⇌ Losartan-M1 [endoplasmic reticulum]. LSTNM1itr, no gene assigned.
- Oxygen + H+ + NADPH + Losartan → H2O + NADP+ + Losartan-M2 in the endoplasmic reticulum. oxidation of losartan to Losartan-M2 in hepatocytes (EC 1.14.13.-), encoded by CYP2C9 or CYP3A4. PMID 16029066, 1352222, 18378273. Stearns et al compared the metabolism of losartan across different species. Human liver microsomes yieled 6 metabolites (i.e., M1, M2, M4, M5, M6, & M7). the amount of M7 was the highest. Alternatively, Alonen et al identified one more gluduronidated derivative, i.e., losartan-N1-glucuronide. In vitro ; in vivo studies on human liver suggested that losartan is mainly metabolized by CYP2C9, CYP3A4 ; CYP2C10.
- Losartan-M2 [cytosol] ⇌ Losartan-M2 [endoplasmic reticulum]. LSTNM2itr, no gene assigned.
- Oxygen + H+ + NADPH + Losartan → H2O + NADP+ + Losartan-M5 in the endoplasmic reticulum. oxidation of losartan to Losartan-M5 in hepatocytes (EC 1.14.13.-), encoded by CYP2C9 or CYP3A4. PMID 16029066, 1352222, 18378273. Stearns et al compared the metabolism of losartan across different species. Human liver microsomes yieled 6 metabolites (i.e., M1, M2, M4, M5, M6, & M7). the amount of M7 was the highest. Alternatively, Alonen et al identified one more gluduronidated derivative, i.e., losartan-N1-glucuronide. In vitro ; in vivo studies on human liver suggested that losartan is mainly metabolized by CYP2C9, CYP3A4 ; CYP2C10.
- Losartan-M5 [cytosol] ⇌ Losartan-M5 [endoplasmic reticulum]. LSTNM5itr, no gene assigned.
- Uridine-5'-Diphosphate-Glucuronate + Losartan → Uridine Diphosphate + Losartan-N2-glucuronide / Losartan-M7 in the endoplasmic reticulum. glucuronidation of losartan to losartan-M7/Losartan-N2-glucuronide in hepatocytes (EC 2.4.1.17), encoded by UGT1A1 or UGT1A3 or UGT1A4 or UGT1A7 or UGT1A8 or UGT1A9 or UGT1A10 or UGT2B7 or UGT2B17. PMID 16029066, 1352222, 18378273. Stearns et al compared the metabolism of losartan across different species. Human liver microsomes yieled 6 metabolites (i.e., M1, M2, M4, M5, M6, & M7). the amount of M7 was the highest. Alternatively, Alonen et al identified one more gluduronidated derivative, i.e., losartan-N1-glucuronide. Main glucuronidating enzymes detected in liver: UGT1A1, 1A3, 1A4, 1A7, 1A8, 1A9, 1A10, 2B7, & 2B17 (for N2-glucuronides).
- Losartan-N2-glucuronide / Losartan-M7 [endoplasmic reticulum] ⇌ Losartan-N2-glucuronide / Losartan-M7 [cytosol]. LSTNM7itr, no gene assigned.
- Losartan-N2-glucuronide / Losartan-M7 [extracellular space] ⇌ Losartan-N2-glucuronide / Losartan-M7 [cytosol]. uptake of Losartan-N2-glucuronide / Losartan-M7 into hepatocytes via diffusion, no gene assigned. PMID 16029066. diffusion reaction assumed due to lack of specific transport protein
- Losartan-N1-glucuronide [cytosol] ⇌ Losartan-N1-glucuronide [extracellular space]. efflux of Losartan-N1-glucuronide into hepatic vein, no gene assigned. PMID 9918907, 16029066, 9518174, 1352222. Other metabolites were detected in human liver microsomes, so possibly excretion pattern follows EXP-3174 (assumed).
- Losartan-M1 [cytosol] ⇌ Losartan-M1 [extracellular space]. efflux of Losartan-M1 into hepatic vein, no gene assigned. PMID 9918907, 16029066, 9518174, 1352222. Other metabolites were detected in human liver microsomes, so possibly excretion pattern follows EXP-3174 (assumed).
- Losartan-M2 [cytosol] ⇌ Losartan-M2 [extracellular space]. efflux of Losartan-M2 into hepatic vein, no gene assigned. PMID 9918907, 16029066, 9518174, 1352222. Other metabolites were detected in human liver microsomes, so possibly excretion pattern follows EXP-3174 (assumed).
- Losartan-M4 (glucuronide derivative) [cytosol] ⇌ Losartan-M4 (glucuronide derivative) [extracellular space]. efflux of Losartan-M4 (glucuronide derivative) into hepatic vein, no gene assigned. PMID 9918907, 16029066, 9518174, 1352222. Other metabolites were detected in human liver microsomes, so possibly excretion pattern follows EXP-3174 (assumed).
- Losartan-M5 [cytosol] ⇌ Losartan-M5 [extracellular space]. efflux of Losartan-M5 into hepatic vein, no gene assigned. PMID 9918907, 16029066, 9518174, 1352222. Other metabolites were detected in human liver microsomes, so possibly excretion pattern follows EXP-3174 (assumed).
- H2O [cytosol] + ATP [cytosol] + N-desmethyl-rosuvastatin [cytosol] → H+ [cytosol] + ADP [cytosol] + Orthophosphate [cytosol] + N-desmethyl-rosuvastatin [extracellular space]. efflux of N-desmethyl-rosuvastatin into bile, encoded by ABCG2. ABCG2 is rosuvastatin efflux transporter
- Nifedipine [extracellular space] ⇌ Nifedipine [cytosol]. uptake of nifedipine into enterocytes, no gene assigned. Exact transport protein is not known, hence, difussion is assumed.
- NADP+ + Nifedipine → H+ + NADPH + Nitropyridine metabolite of nifedipine in the cytosol. oxidation of nifepine to nitropyridine metabolite in hepatocytes, no gene assigned. PMID 3203042, 12814972, 3609112. The most important site of oxidative drug metabolism of nifedipine is the hepatic cytochrome P-450 system, the activity of which can be altered by various factors. In vitro expriments suggested, CYP3A4 ; CYP3A5 both contribute to nifedipine biotransformation in human liver microsomes, with CYP3A5 being metabolically less active than CYP3A4 in general. Direct evidence of extensive trans-hepatic extraction of nifedipine in man has confirmed that the liver is the principal site of first pass metabolism.
- Nitropyridine metabolite of nifedipine [cytosol] ⇌ Nitropyridine metabolite of nifedipine [extracellular space]. exit of nitropyridine metabolite of nifedipine into portal vein, no gene assigned. PMID 3203042. no transporter has been identified
- Nitropyridine metabolite of nifedipine [cytosol] ⇌ Nitropyridine metabolite of nifedipine [endoplasmic reticulum]. NFDNPYitr, no gene assigned.
- H2O [cytosol] + ATP [cytosol] + pitavastatin-M3 [cytosol] → H+ [cytosol] + ADP [cytosol] + Orthophosphate [cytosol] + pitavastatin-M3 [extracellular space]. efflux of pitavastatin-M3 into bile, encoded by ABCG2. ABCG2 involved in efflux of pitavastatin from enterocytes (basolateral side) & hepatocytes (canalicular membrane).
- H2O [cytosol] + ATP [cytosol] + rosuvastatin-5S-lactone [cytosol] → H+ [cytosol] + ADP [cytosol] + Orthophosphate [cytosol] + rosuvastatin-5S-lactone [extracellular space]. efflux of rosuvastatin-5S-lactone into bile, encoded by ABCG2. ABCG2 is rosuvastatin efflux transporter
- 2 H2O + rosuvastatin-5S-lactone → 2 H+ + rosuvastatin in the cytosol. conversion of lactone to open acid form of rosuvastatin (EC 3.1.1.81), encoded by PON3. PMID 14693307, 11256847, 22108655, 11950779, 15801541. Metabolites of rosuvastatin were, however, present in the circulation in this trial, ; 2 metabolites of rosuvastatin were identified in excreta: rosuvastatin-5S-lactone ; N-desmethyl rosuvastatin. The pharmacokinetic variables of rosuvastatin-5S-lactonean inactive metabolite of rosuvastatinhave been assessed in previous trials of rosuvastatin. Glucuronidation is an important intermediate step in formation of lactone forms of the statins.
- H2O [cytosol] + ATP [cytosol] + thiomethyl-sulphoxide-acetaminophen-glucuronide [cytosol] → H+ [cytosol] + ADP [cytosol] + Orthophosphate [cytosol] + thiomethyl-sulphoxide-acetaminophen-glucuronide [extracellular space]. efflux of thiomethyl-sulphoxide-acetaminophen-glucuronide into hepatic vein, no gene assigned. PMID 1026559, 11215692. The urinary metabolites after a therapeutic dose of paracetamol were identified as free paracetamol, paracetamol sulphate, 3-hydroxy-paracetamol-3-sulphate, 3-methoxy-paracetamol sulphate, paracetamol glucuronide, 3-methoxy-paracetamol glucuronide, paracetamol 3-cysteine conjugate ; paracetamol 3-mercapturate.
- 3-hydroxy-acetaminophen [cytosol] ⇌ 3-hydroxy-acetaminophen [endoplasmic reticulum]. 3OHACMPitr, no gene assigned.
- AM1Ac (cyclosporine) [cytosol] ⇌ AM1Ac (cyclosporine) [endoplasmic reticulum]. AM1ACCSitr, no gene assigned.
- AM1c-glucuronide (cyclosporine) [cytosol] ⇌ AM1c-glucuronide (cyclosporine) [endoplasmic reticulum]. AM1CGLCitr, no gene assigned.
- des-isopropyl-dihydro-fluvastatin-tetranor [cytosol] ⇌ des-isopropyl-dihydro-fluvastatin-tetranor [endoplasmic reticulum]. FVSTETitr, no gene assigned.
- Uridine-5'-Diphosphate-Glucuronate + des-isopropyl-dihydro-fluvastatin-tetranor → H+ + Uridine Diphosphate + des-isopropyl-dihydro-fluvastatin-tetranor-glucuronide in the endoplasmic reticulum. glucuronidation of des-isopropyl-dihydro-fluvastatin-tetranor, no gene assigned. PMID 8104114. glucuronidated derivatives of 5-OH-fluvastatin, 6-OH-fluvastatin, & des-isopropyl-dihydro-fluvastatin-tetranor detected in plasma. One proton added to the product side for element & charge balancing.
- des-isopropyl-dihydro-fluvastatin-tetranor-glucuronide [cytosol] ⇌ des-isopropyl-dihydro-fluvastatin-tetranor-glucuronide [endoplasmic reticulum]. FVSTETGLUitr, no gene assigned.
- Hydrogen Peroxide [endoplasmic reticulum] ⇌ Hydrogen Peroxide [cytosol]. H2O2itr, no gene assigned.
- H2O + NAD+ + Uridine-5'-Diphosphate-Glucuronate → NADH + CO2 + udp-ribose in the cytosol. UDPRIBc, no gene assigned.
- 3'-Phosphoadenylyl Sulfate [endoplasmic reticulum] ⇌ 3'-Phosphoadenylyl Sulfate [cytosol]. PAPSitr, no gene assigned.
- 3'-Phosphoadenylyl Sulfate + acetaminophen/paracetamol → H+ + Adenosine 3,5-Bismonophosphate + sulphate-conjugate-acetaminophen in the cytosol. sulphation of acetaminophen in hepatocytes (EC 2.8.2.1), encoded by SULT1A1. PMID 2088871, 11535246, 9194521, 11215692. In case of rat study, the liver is the sole site of systemic sulphation  of paracetamol,  ; such  an obserrvation  has  clear implications for the  toxicology  of paracctamol  in extrahepatic tissues. About 30 ; 55% of administered paracetamol is excreted in urine as paracetamol-sulphate-comjugate ; par-glucuronide-conjugate, respectively. One proton added to product side for element & charge balance.
- H2O [cytosol] + ATP [cytosol] + sulphate-conjugate-acetaminophen [cytosol] → H+ [cytosol] + ADP [cytosol] + Orthophosphate [cytosol] + sulphate-conjugate-acetaminophen [extracellular space]. efflux of acetaminophen-sulphate into hepatic vein, encoded by ABCC3 or ABCC4. PMID 17640958. MRP3 & MRP4 carry out efflux of acetaminophen metabolites into hepatic vein
- 3'-Phosphoadenylyl Sulfate + cyclosporine → H+ + Adenosine 3,5-Bismonophosphate + cyclosporine-sulphate in the cytosol. conjugation of cyclosporine with sulphate for excretion in hepatocytes, no gene assigned. PMID 8361996. Two phase II metabolites of cyclosporin have been described: a sulfate conjugate ; a glucuronide. The sulfate conjugate has been found in high concentrations in bile ; plasma of cyclosporin treated patients. The glucuronidated metabolite was isolated from human bile. One proton added to product side for element & charge balance.
- H2O [cytosol] + ATP [cytosol] + cyclosporine-sulphate [cytosol] → H+ [cytosol] + ADP [cytosol] + Orthophosphate [cytosol] + cyclosporine-sulphate [extracellular space]. efflux of cyclosporine-sulphate into bile, no gene assigned. PMID 8361996, 8595701, 3276417, 1788988, 9626758. No transport protein has been identified. Hepatic ABCB1 transporter is inhibited by cyclosporine. In rat studies,  Cyclosporine A entered hepatocytes by passive diffusion ; was secreted by p-glycoprotein (PMID: 9626758).
- cyclosporine-sulphate [cytosol] ⇌ cyclosporine-sulphate [extracellular space]. efflux of cyclosporine-sulphate into hepatic vein, no gene assigned. PMID 8361996, 8595701, 3276417, 1788988, 9626758. No transport protein has been identified. Hepatic ABCB1 transporter is inhibited by cyclosporine. In rat studies,  Cyclosporine A entered hepatocytes by passive diffusion ; was secreted by p-glycoprotein (PMID: 9626758).
- Oxygen + H+ + NADPH + Tacrolimus → H2O + NADP+ + 12-HT or M-VI, 12-hydroxy tacrolimus in the endoplasmic reticulum. oxidation of tacrolimus in hepatocytes (EC 1.14.13.-, 1.14.14.1), encoded by CYP3A4 or CYP3A5. PMID 16501005, 12190331, 7536652, 1382896, 17965516. Cytochrome P450 3A (CYP3A) is the subfamily of P450 isoforms responsible for the metabolism of tacrolimus (Sattler et al., 1992; Bader et al., 2000). Four primary metabolites ; four secondary metabolites have been identified in liver microsomal incubations (Iwasaki et al., 1993, 1995). The primary metabolites, which account for most of the metabolic clearance of tacrolimus, are 13-O-desmethyl tacrolimus (13-DMT or M-I), 15-O-desmethyl tacrolimus (15-DMT or M-III), 31-O-desmethyl tacrolimus (31-DMT or M-II), ; 12-hydroxy tacrolimus (12-HT or M-VI).
- 12-HT or M-VI, 12-hydroxy tacrolimus [endoplasmic reticulum] ⇌ 12-HT or M-VI, 12-hydroxy tacrolimus [cytosol]. 12HTACRitr, no gene assigned.
- H2O [cytosol] + ATP [cytosol] + 12-HT or M-VI, 12-hydroxy tacrolimus [cytosol] → H+ [cytosol] + ADP [cytosol] + Orthophosphate [cytosol] + 12-HT or M-VI, 12-hydroxy tacrolimus [extracellular space]. efflux of 12-hydroxy tacrolimus into intestinal lumen by ABC transporter, no gene assigned. PMID 12190331. The metabolites of tacrolimus are better substrates of another active transporter than the parent, thus avoiding inhibition of metabolite efflux by the high concentrations of the parent drug.
- 12-HT or M-VI, 12-hydroxy tacrolimus [cytosol] ⇌ 12-HT or M-VI, 12-hydroxy tacrolimus [extracellular space]. exit of 12-hydroxy tacrolimus into portal blood, no gene assigned. PMID 12676880, 8732283. Tacrolimus is a drug with high permeability to the intestinal membrane ; the low oral dose, its absorption is considered to complete quickly in the upper intestine after oral administration. The authors have shown that tacrolimus is an intrinsically high-permeability drug, but shows significant site dependence in intestinal permeability. The permeability was found to be highest at jejunum followed by ileum ; colon. Tacrolimus is metabolized in the small intestine, ; the metabolites enter portal blood or lumen.
- Oxygen + H+ + NADPH + 4-OH-midazolam → H2O + NADP+ + 1,4-Dihydroxy-midazolam in the endoplasmic reticulum. oxidation of 4-OH-midazolam to 1,4-Dihydroxy-midazolam in hepatocytes (EC 1.14.13.-, 1.14.14.1), encoded by CYP3A4 or CYP3A5. PMID 8689807, 3196361, 8185679, 18256203, 17635335. Midazolam is a commonly used short-acting benzodiazepine that is metabolized to one major metabolite, 1-hydroxymidazolam, ; a minor metabolite, 4-hydroxymidazolam. These metabolites are then rapidly converted to their glucuronide conjugates ; excreted into the urine. Secondary metabolism of one of the primary metabolites to 1,4-dihydroxymidazolam also occurs.
- 1,4-Dihydroxy-midazolam [endoplasmic reticulum] ⇌ 1,4-Dihydroxy-midazolam [cytosol]. 14HMDZitr, no gene assigned.
- 1,4-Dihydroxy-midazolam [cytosol] ⇌ 1,4-Dihydroxy-midazolam [extracellular space]. efflux of 1,4-Dihydroxy-midazolam into hepatic vein, no gene assigned. PMID 18256203, 7199324. No transport protein has been identified. Diffusion reaction added based on physiologic evidence.
- Oxygen + H+ + NADPH + 1'-OH-midazolam → H2O + NADP+ + 1,4-Dihydroxy-midazolam in the endoplasmic reticulum. oxidation of 1-OH-midazolam to 1,4-Dihydroxy-midazolam in hepatocytes (EC 1.14.13.-, 1.14.14.1), encoded by CYP3A4 or CYP3A5. PMID 8689807, 3196361, 8185679, 18256203, 17635335. Midazolam is a commonly used short-acting benzodiazepine that is metabolized to one major metabolite, 1-hydroxymidazolam, ; a minor metabolite, 4-hydroxymidazolam. These metabolites are then rapidly converted to their glucuronide conjugates ; excreted into the urine. Secondary metabolism of one of the primary metabolites to 1,4-dihydroxymidazolam also occurs.
- Uridine-5'-Diphosphate-Glucuronate + 1'-OH-midazolam → H+ + Uridine Diphosphate + 1'-OH-midazolam-glucuronide in the endoplasmic reticulum. glucuronidation of 1-OH-midazolam in enterocytes, encoded by UGT1A4 or UGT2B4 or UGT2B7. PMID 17998299. The corresponding enzymes responsible for the glucuronidations of 1-OH-midazolam as UGT1A4 ; UGT2B4/2B7, respectively, in human liver. One proton added to product side for element & charge balance.
- Oxygen + H+ + NADPH + Midazolam → H2O + NADP+ + 1'-OH-midazolam in the endoplasmic reticulum. oxidation of midazolam to 1-OH-midazolam in hepatocytes (EC 1.14.13.-, 1.14.14.1), encoded by CYP3A4 or CYP3A5. PMID 8689807, 3196361, 8185679, 18256203, 17635335. Midazolam is a commonly used short-acting benzodiazepine that is metabolized to one major metabolite, 1-hydroxymidazolam, ; a minor metabolite, 4-hydroxymidazolam. These metabolites are then rapidly converted to their glucuronide conjugates ; excreted into the urine. Secondary metabolism of one of the primary metabolites to 1,4-dihydroxymidazolam also occurs.
- 1'-OH-midazolam [endoplasmic reticulum] ⇌ 1'-OH-midazolam [cytosol]. 1OHMDZitr, no gene assigned.
- 1'-OH-midazolam [cytosol] ⇌ 1'-OH-midazolam [extracellular space]. efflux of 1-OH-midazolam into portal blood, no gene assigned. PMID 17498391. No transport protein identified, however midazolam has high lipophilicity to diffuse accross biological membranes.
- H2O + 3''-hydroxy-lovastatin lactone form → H+ + 3''-hydroxy-lovastatin acid form in the cytosol. conversion of 3-hydroxy-lovastatin lactone to acid form (EC 3.1.1.2), encoded by PON3. PMID 1929403. liver microsomes prepared from rats, mice, ; humans catalyze the biotransformation of lovastatin to form 6beta-hydroxy, 6-exomethylene, ; 3-hydroxy products. The hydroxy acid forms of these metabolites are also inhibitors of HMG-CoA reductase.
- H2O [cytosol] + ATP [cytosol] + 3''-hydroxy-lovastatin acid form [cytosol] → H+ [cytosol] + ADP [cytosol] + Orthophosphate [cytosol] + 3''-hydroxy-lovastatin acid form [extracellular space]. release of 3-hydroxy-lovastatin acid form into bile, no gene assigned. PMID 1929403. added for modeling purpose, this compound has not been detected yet. But this is formed in the human liver, may be excreted in trace amounts that could not be detected.
- Oxygen + H+ + NADPH + acetaminophen/paracetamol → H2O + NADP+ + 3-hydroxy-acetaminophen in the endoplasmic reticulum. oxidation of acetaminophen to 3-OH-acetaminophen in hepatocytes (EC 1.14.13.-), encoded by CYP2A6 or CYP2E1. PMID 11095574. CYP2A6 seems to oxidize paracetamol preferentially to 3-OH-acetaminophen, which is a nontoxic metabolite in a 3:1 ratio to NAPQI.
- H2O [cytosol] + ATP [cytosol] + 4-beta-OH-gliclazide [cytosol] → H+ [cytosol] + ADP [cytosol] + Orthophosphate [cytosol] + 4-beta-OH-gliclazide [extracellular space]. excretion of 4-beta-OH-gliclazide into bile, no gene assigned. PMID 1794262. Gliclazide is extensively metabolized by the liver; its metabolites are excreted in both urine (60-70%) ; feces (10-20%). Gliclazide undergoes extensive hepatic metabolic biotransformation to give seven inactive metabolites. These metabolites are excreted in urine ; feces.
- 4-beta-OH-gliclazide [cytosol] ⇌ 4-beta-OH-gliclazide [extracellular space]. excretion of 4-beta-OH-gliclazide into hepatic vein, no gene assigned. PMID 8825191. Major metabolites identified in urine for gliclazide: methyl-OH-gliclazide, ; carboxy-gliclazide (30%), 6-beta-OH gliclazide (11%), 7-alpha, ; beta-OH-gliclazide represents 1% ; 3% respectively, 6-alpha-OH-gliclazide & 4-beta-OH-gliclazide accounted to 2%, dehydro-gliclazide was a minor metabolite.
- Oxygen + H+ + NADPH + Gliclazide → H2O + NADP+ + 4-beta-OH-gliclazide in the endoplasmic reticulum. oxidation of gliclazide to 4-beta-OH-gliclazide in hepatocytes, no gene assigned. PMID 18204476, 1794262, 17517049, 8825191, 3984386. Gliclazide is extensively metabolized in the liver (Davis et al., 2000) to at least eight identified metabolites (Oida et al., 1985; Campbell et al., 1991; Taylor et al., 1996). Tolylmethyl hydroxylation (to form methyl-hydroxy-gliclazide) followed by oxidation to the corresponding carboxylic acid (to form carboxygliclazide) is the major metabolic pathway of gliclazide. Gliclazide is extensively metabolised to at least 8 identified metabolites by three major metabolic routes: (a) oxidation of the tolyl group to carboxylic acid; (b) hydroxylation of the azabicyclo-octyl moiety; ; (c) glucuronid
- 4-beta-OH-gliclazide [endoplasmic reticulum] ⇌ 4-beta-OH-gliclazide [cytosol]. 4BHGLZitr, no gene assigned.
- 4-OH-midazolam-glucuronide [cytosol] ⇌ 4-OH-midazolam-glucuronide [extracellular space]. efflux of 4-OH-midazolam-glucuronide into hepatic vein, no gene assigned. PMID 18256203, 7199324. No transport protein has been identified. Diffusion reaction added based on physiologic evidence.
- Uridine-5'-Diphosphate-Glucuronate + 4-OH-midazolam → H+ + Uridine Diphosphate + 4-OH-midazolam-glucuronide in the endoplasmic reticulum. glucuronidation of 4-OH-midazolam in enterocytes, encoded by UGT1A4 or UGT2B4 or UGT2B7. PMID 8689807, 3196361, 8185679, 18256203, 17998299. Midazolam is a commonly used short-acting benzodiazepine that is metabolized to one major metabolite, 1-hydroxymidazolam, ; a minor metabolite, 4-hydroxymidazolam. These metabolites are then rapidly converted to their glucuronide conjugates ; excreted into the urine. Secondary metabolism of one of the primary metabolites to 1,4-dihydroxymidazolam also occurs. One proton added to product side for element & charge balance.
- 4-OH-midazolam-glucuronide [endoplasmic reticulum] ⇌ 4-OH-midazolam-glucuronide [cytosol]. 4HMDGLUCitr, no gene assigned.
- Oxygen + H+ + NADPH + Midazolam → H2O + NADP+ + 4-OH-midazolam in the endoplasmic reticulum. oxidation of midazolam to 4-OH-midazolam in hepatocytes (EC 1.14.13.-, 1.14.14.1), encoded by CYP3A4 or CYP3A5. PMID 8689807, 3196361, 8185679, 18256203, 17635335. Midazolam is a commonly used short-acting benzodiazepine that is metabolized to one major metabolite, 1-hydroxymidazolam, ; a minor metabolite, 4-hydroxymidazolam. These metabolites are then rapidly converted to their glucuronide conjugates ; excreted into the urine. Secondary metabolism of one of the primary metabolites to 1,4-dihydroxymidazolam also occurs.
- 4-OH-midazolam [endoplasmic reticulum] ⇌ 4-OH-midazolam [cytosol]. 4OHMDZitr, no gene assigned.
- 4-OH-midazolam [cytosol] ⇌ 4-OH-midazolam [extracellular space]. efflux of 4-OH-midazolam into hepatic vein, no gene assigned. PMID 18256203, 7199324. No transport protein has been identified. Diffusion reaction added based on physiologic evidence.
- H2O [cytosol] + ATP [cytosol] + 6-alpha-OH-gliclazide [cytosol] → H+ [cytosol] + ADP [cytosol] + Orthophosphate [cytosol] + 6-alpha-OH-gliclazide [extracellular space]. excretion of 6-alpha-OH-gliclazide into bile, no gene assigned. PMID 1794262. Gliclazide is extensively metabolized by the liver; its metabolites are excreted in both urine (60-70%) ; feces (10-20%). Gliclazide undergoes extensive hepatic metabolic biotransformation to give seven inactive metabolites. These metabolites are excreted in urine ; feces.
- 6-alpha-OH-gliclazide [cytosol] ⇌ 6-alpha-OH-gliclazide [extracellular space]. excretion of 6-alpha-OH-gliclazide into hepatic vein, no gene assigned. PMID 8825191. Major metabolites identified in urine for gliclazide: methyl-OH-gliclazide, ; carboxy-gliclazide (30%), 6-beta-OH gliclazide (11%), 7-alpha, ; beta-OH-gliclazide represents 1% ; 3% respectively, 6-alpha-OH-gliclazide & 4-beta-OH-gliclazide accounted to 2%, dehydro-gliclazide was a minor metabolite.
- Oxygen + H+ + NADPH + Gliclazide → H2O + NADP+ + 6-alpha-OH-gliclazide in the endoplasmic reticulum. oxidation of gliclazide to 6-alpha-OH-gliclazide in hepatocytes, no gene assigned. PMID 18204476, 1794262, 17517049, 8825191, 3984386. Gliclazide is extensively metabolized in the liver (Davis et al., 2000) to at least eight identified metabolites (Oida et al., 1985; Campbell et al., 1991; Taylor et al., 1996). Tolylmethyl hydroxylation (to form methyl-hydroxy-gliclazide) followed by oxidation to the corresponding carboxylic acid (to form carboxygliclazide) is the major metabolic pathway of gliclazide. Gliclazide is extensively metabolised to at least 8 identified metabolites by three major metabolic routes: (a) oxidation of the tolyl group to carboxylic acid; (b) hydroxylation of the azabicyclo-octyl moiety; ; (c) glucuronid
- 6-alpha-OH-gliclazide [endoplasmic reticulum] ⇌ 6-alpha-OH-gliclazide [cytosol]. 6AHGLZitr, no gene assigned.
- H2O [cytosol] + ATP [cytosol] + 6-beta-OH-gliclazide [cytosol] → H+ [cytosol] + ADP [cytosol] + Orthophosphate [cytosol] + 6-beta-OH-gliclazide [extracellular space]. excretion of 6-beta-OH-gliclazide into bile, no gene assigned. PMID 1794262. Gliclazide is extensively metabolized by the liver; its metabolites are excreted in both urine (60-70%) ; feces (10-20%). Gliclazide undergoes extensive hepatic metabolic biotransformation to give seven inactive metabolites. These metabolites are excreted in urine ; feces.
- 6-beta-OH-gliclazide [cytosol] ⇌ 6-beta-OH-gliclazide [extracellular space]. excretion of 6-beta-OH-gliclazide into hepatic vein, no gene assigned. PMID 8825191. Major metabolites identified in urine for gliclazide: methyl-OH-gliclazide, ; carboxy-gliclazide (30%), 6-beta-OH gliclazide (11%), 7-alpha, ; beta-OH-gliclazide represents 1% ; 3% respectively, 6-alpha-OH-gliclazide & 4-beta-OH-gliclazide accounted to 2%, dehydro-gliclazide was a minor metabolite.
- H2O [cytosol] + ATP [cytosol] + 6-beta-OH-gliclazide-glucuronide [cytosol] → H+ [cytosol] + ADP [cytosol] + Orthophosphate [cytosol] + 6-beta-OH-gliclazide-glucuronide [extracellular space]. excretion of 6-beta-OH-gliclazide-glucuronide into bile, no gene assigned. PMID 1794262. Gliclazide is extensively metabolized by the liver; its metabolites are excreted in both urine (60-70%) ; feces (10-20%). Gliclazide undergoes extensive hepatic metabolic biotransformation to give seven inactive metabolites. These metabolites are excreted in urine ; feces.
- 6-beta-OH-gliclazide-glucuronide [cytosol] ⇌ 6-beta-OH-gliclazide-glucuronide [extracellular space]. excretion of 6-beta-OH-gliclazide-glucuronide into hepatic vein, no gene assigned. PMID 8825191. Major metabolites identified in urine for gliclazide: methyl-OH-gliclazide, ; carboxy-gliclazide (30%), 6-beta-OH gliclazide (11%), 7-alpha, ; beta-OH-gliclazide represents 1% ; 3% respectively, 6-alpha-OH-gliclazide & 4-beta-OH-gliclazide accounted to 2%, dehydro-gliclazide was a minor metabolite.
- Uridine-5'-Diphosphate-Glucuronate + 6-beta-OH-gliclazide → H+ + Uridine Diphosphate + 6-beta-OH-gliclazide-glucuronide in the endoplasmic reticulum. glucuronidation of 6-beta-OH-gliclazide-glucuronide in hepatocytes, no gene assigned. PMID 3984386. Urinary metabolites consisted of conjugated metabolites of MH1 (6-beta) ; MH2 (7-beta) hydroxides of gliclazide, conjugated with glucuronide. These accounted to 3.2% ; 3% of the oral dose administered. One proton added to prodcut side for element & charge balance.
- 6-beta-OH-gliclazide-glucuronide [endoplasmic reticulum] ⇌ 6-beta-OH-gliclazide-glucuronide [cytosol]. 6BHGLZGLCitr, no gene assigned.
- Oxygen + H+ + NADPH + Gliclazide → H2O + NADP+ + 6-beta-OH-gliclazide in the endoplasmic reticulum. oxidation of gliclazide to 6-beta-OH-gliclazide in hepatocytes (EC 1.14.13.-, 1.14.14.1), encoded by CYP2C9 or CYP2C8 or CYP2D6 or CYP2C19. PMID 18204476, 1794262, 17517049, 8825191, 3984386. Gliclazide is extensively metabolized in the liver (Davis et al., 2000) to at least eight identified metabolites (Oida et al., 1985; Campbell et al., 1991; Taylor et al., 1996). Tolylmethyl hydroxylation (to form methyl-hydroxy-gliclazide) followed by oxidation to the corresponding carboxylic acid (to form carboxygliclazide) is the major metabolic pathway of gliclazide. Gliclazide is extensively metabolised to at least 8 identified metabolites by three major metabolic routes: (a) oxidation of the tolyl group to carboxylic acid; (b) hydroxylation of the azabicyclo-octyl moiety; ; (c) glucuronid
- 6-beta-OH-gliclazide [endoplasmic reticulum] ⇌ 6-beta-OH-gliclazide [cytosol]. 6BHGLZitr, no gene assigned.
- H2O [cytosol] + ATP [cytosol] + 7-alpha-OH-gliclazide [cytosol] → H+ [cytosol] + ADP [cytosol] + Orthophosphate [cytosol] + 7-alpha-OH-gliclazide [extracellular space]. excretion of 7-alpha-OH-gliclazide into bile, no gene assigned. PMID 1794262. Gliclazide is extensively metabolized by the liver; its metabolites are excreted in both urine (60-70%) ; feces (10-20%). Gliclazide undergoes extensive hepatic metabolic biotransformation to give seven inactive metabolites. These metabolites are excreted in urine ; feces.
- 7-alpha-OH-gliclazide [cytosol] ⇌ 7-alpha-OH-gliclazide [extracellular space]. excretion of 7-alpha-OH-gliclazide into hepatic vein, no gene assigned. PMID 8825191. Major metabolites identified in urine for gliclazide: methyl-OH-gliclazide, ; carboxy-gliclazide (30%), 6-beta-OH gliclazide (11%), 7-alpha, ; beta-OH-gliclazide represents 1% ; 3% respectively, 6-alpha-OH-gliclazide & 4-beta-OH-gliclazide accounted to 2%, dehydro-gliclazide was a minor metabolite.
- Oxygen + H+ + NADPH + Gliclazide → H2O + NADP+ + 7-alpha-OH-gliclazide in the endoplasmic reticulum. oxidation of gliclazide to 7-alpha-OH-gliclazide in hepatocytes, no gene assigned. PMID 18204476, 1794262, 17517049, 8825191, 3984386. Gliclazide is extensively metabolized in the liver (Davis et al., 2000) to at least eight identified metabolites (Oida et al., 1985; Campbell et al., 1991; Taylor et al., 1996). Tolylmethyl hydroxylation (to form methyl-hydroxy-gliclazide) followed by oxidation to the corresponding carboxylic acid (to form carboxygliclazide) is the major metabolic pathway of gliclazide. Gliclazide is extensively metabolised to at least 8 identified metabolites by three major metabolic routes: (a) oxidation of the tolyl group to carboxylic acid; (b) hydroxylation of the azabicyclo-octyl moiety; ; (c) glucuronid
- 7-alpha-OH-gliclazide [endoplasmic reticulum] ⇌ 7-alpha-OH-gliclazide [cytosol]. 7AHGLZitr, no gene assigned.
- H2O [cytosol] + ATP [cytosol] + 7-beta-OH-gliclazide [cytosol] → H+ [cytosol] + ADP [cytosol] + Orthophosphate [cytosol] + 7-beta-OH-gliclazide [extracellular space]. excretion of 7-beta-OH-gliclazide into bile, no gene assigned. PMID 1794262. Gliclazide is extensively metabolized by the liver; its metabolites are excreted in both urine (60-70%) ; feces (10-20%). Gliclazide undergoes extensive hepatic metabolic biotransformation to give seven inactive metabolites. These metabolites are excreted in urine ; feces.
- 7-beta-OH-gliclazide [cytosol] ⇌ 7-beta-OH-gliclazide [extracellular space]. excretion of 7-beta-OH-gliclazide into hepatic vein, no gene assigned. PMID 8825191. Major metabolites identified in urine for gliclazide: methyl-OH-gliclazide, ; carboxy-gliclazide (30%), 6-beta-OH gliclazide (11%), 7-alpha, ; beta-OH-gliclazide represents 1% ; 3% respectively, 6-alpha-OH-gliclazide & 4-beta-OH-gliclazide accounted to 2%, dehydro-gliclazide was a minor metabolite.
- H2O [cytosol] + ATP [cytosol] + 7-beta-OH-gliclazide-glucuronide [cytosol] → H+ [cytosol] + ADP [cytosol] + Orthophosphate [cytosol] + 7-beta-OH-gliclazide-glucuronide [extracellular space]. excretion of 7-beta-OH-gliclazide-glucuronide into bile, no gene assigned. PMID 1794262. Gliclazide is extensively metabolized by the liver; its metabolites are excreted in both urine (60-70%) ; feces (10-20%). Gliclazide undergoes extensive hepatic metabolic biotransformation to give seven inactive metabolites. These metabolites are excreted in urine ; feces.
- 7-beta-OH-gliclazide-glucuronide [cytosol] ⇌ 7-beta-OH-gliclazide-glucuronide [extracellular space]. excretion of 7-beta-OH-gliclazide-glucuronide into hepatic vein, no gene assigned. PMID 8825191. Major metabolites identified in urine for gliclazide: methyl-OH-gliclazide, ; carboxy-gliclazide (30%), 6-beta-OH gliclazide (11%), 7-alpha, ; beta-OH-gliclazide represents 1% ; 3% respectively, 6-alpha-OH-gliclazide & 4-beta-OH-gliclazide accounted to 2%, dehydro-gliclazide was a minor metabolite.
- Uridine-5'-Diphosphate-Glucuronate + 7-beta-OH-gliclazide → H+ + Uridine Diphosphate + 7-beta-OH-gliclazide-glucuronide in the endoplasmic reticulum. glucuronidation of 7-beta-OH-gliclazide-glucuronide in hepatocytes, no gene assigned. PMID 3984386. Urinary metabolites consisted of conjugated metabolites of MH1 (6-beta) ; MH2 (7-beta) hydroxides of gliclazide, conjugated with glucuronide. These accounted to 3.2% ; 3% of the oral dose administered. One proton added to prodcut side for element & chrge balance.
- 7-beta-OH-gliclazide-glucuronide [endoplasmic reticulum] ⇌ 7-beta-OH-gliclazide-glucuronide [cytosol]. 7BHGLZGLCitr, no gene assigned.
- Oxygen + H+ + NADPH + Gliclazide → H2O + NADP+ + 7-beta-OH-gliclazide in the endoplasmic reticulum. oxidation of gliclazide to 7-beta-OH-gliclazide in hepatocytes (EC 1.14.13.-, 1.14.14.1), encoded by CYP2C19 or CYP2C8 or CYP2C9. PMID 18204476, 1794262, 17517049, 8825191, 3984386. Gliclazide is extensively metabolized in the liver (Davis et al., 2000) to at least eight identified metabolites (Oida et al., 1985; Campbell et al., 1991; Taylor et al., 1996). Tolylmethyl hydroxylation (to form methyl-hydroxy-gliclazide) followed by oxidation to the corresponding carboxylic acid (to form carboxygliclazide) is the major metabolic pathway of gliclazide. Gliclazide is extensively metabolised to at least 8 identified metabolites by three major metabolic routes: (a) oxidation of the tolyl group to carboxylic acid; (b) hydroxylation of the azabicyclo-octyl moiety; ; (c) glucuronid
- 7-beta-OH-gliclazide [endoplasmic reticulum] ⇌ 7-beta-OH-gliclazide [cytosol]. 7BHGLZitr, no gene assigned.
- H2O [cytosol] + ATP [cytosol] + acetaminophen/paracetamol [cytosol] → H+ [cytosol] + ADP [cytosol] + Orthophosphate [cytosol] + acetaminophen/paracetamol [extracellular space]. efflux of acetaminophen by P-gp from the enterocytes into lumen (EC 3.6.3.44), encoded by ABCB1. PMID 16930294, 20955690. Manov et al concluded that acetaminophen is a P-glycoprotein substrate ; P-glycoprotein is involved in acetaminophen transport ; toxicity in HepG2 ; Hep3B cells.
- acetaminophen/paracetamol [extracellular space] ⇌ acetaminophen/paracetamol [cytosol]. uptake of acetaminophen by enterocytes, no gene assigned. PMID 8165189, 34689. In rabbits, it is absorbed passively from the small intestine. In rats, suggest that the uptake of paracetamol is by a passive transport process ; confirm the efficiency of paracetamol absorption observed indirectly by others.
- acetaminophen/paracetamol [cytosol] ⇌ acetaminophen/paracetamol [endoplasmic reticulum]. ACMPitr, no gene assigned.
- Uridine-5'-Diphosphate-Glucuronate + acetaminophen/paracetamol → H+ + Uridine Diphosphate + Acetaminophen glucuronide in the endoplasmic reticulum. glucuronidation of acetaminophen in hepatocytes (EC 2.4.1.17), encoded by UGT1A9 or UGT1A6 or UGT1A1. PMID 11714888, 11215692. Most paracetamol is metabolised by non-oxidative pathways, with approximately 50 ; 30 per cent being eliminated in urine as the glucuronide ; sulphate conjugates, respectively (Epstein et al., 1991), ; only a small amount of the glucuronide being excreted in bile (Jayasinghe et al., 1986). One proton added to product side for element & charge balance.
- Acetaminophen glucuronide [endoplasmic reticulum] ⇌ Acetaminophen glucuronide [cytosol]. ACMPGLUitr, no gene assigned.
- H2O [cytosol] + ATP [cytosol] + Acetaminophen glucuronide [cytosol] → H+ [cytosol] + ADP [cytosol] + Orthophosphate [cytosol] + Acetaminophen glucuronide [extracellular space]. efflux of acetaminophen-glucuronide-conjugate from enterocytes into portal blood, encoded by ABCC3. ABCC3 at the basolateral surface aids in efflux of acetaminophen derivatives into the portal blood for uptake into the hepatocytes.